TAF7
Organism: Homo sapiens
Identifier: Q15545
Protein name: Transcription initiation factor TFIID subunit 7

Regulation collected from pathway and interaction resources:
1. TAF1 (Transcription initiation factor TFIID subunit 1) acts on TAF7 [HINT, HPRD, Lit-BM-17, PhosphoPoint, PhosphoSite, SPIKE, iPTMnet; PMID 11592977, 14580349, 18391197, 25412659, 27007846, 30442764, 33795473, 33958484, 36201575, 38127763, 7824954, 22711989, 16713569]
2. TRIM24 (Transcription intermediary factor 1-alpha) acts on TAF7 [HPRD, PhosphoPoint; PMID 9632676]
3. Signalling regulators without a cited paper, each acts on TAF7: CSNK2A1 [PhosphoPoint]
4. SP1 (Transcription factor Sp1) induces transcription of TAF7 [DoRothEA-A, ExTRI, GEREDB, HTRI, HTRIdb, RegNetwork, TRED, TRRUST, DoRothEA confidence A; PMID 11340078, 12364593]
5. TFAP2A (Transcription factor AP-2-alpha) induces transcription of TAF7 [DoRothEA-A, ExTRI, HTRI, HTRIdb, RegNetwork, TRED, TRRUST, DoRothEA confidence A; PMID 11340078, 12364593]
6. Phosphorylation at Ser264 by TAF1 [PhosphoSite]
7. Binding partners, no direction known: HSF1 [HPRD, SPIKE; PMID 11005381, 16189514]; SETD7 [DIP, HPRD; PMID 16415881]; TAF10 [HINT, HPRD; PMID 14580349, 23292512, 9603525]

Intercellular roles and location: intracellular